B4galnt1: innate immunity interactions
Curated in InnateDB. Organism: Mus musculus.

Stat4 interacts with B4galnt1 (transcriptional regulation; B4galnt1 dna). chromatin immunoprecipitation array, CD4-positive helper T cell, PMID 19710469